Dianoside A
KEGG compound C08941

## Properties
Formula: C42H66O15
Exact mass: 810.4402
Mol weight: 810.96

## Classification
Phytochemical compounds > Terpenoids > Triterpenoids (C30) > Others
Glycosides > O-glycosides > Saponins > Triterpenoid

## Cross-references
CAS: 91652-87-8
PubChem: 11133
ChEBI: 4490
KNApSAcK: C00003515
J-GLOBAL: J2.767.455K
